Molecular pathways triggered by eCSF-derived factors
Extracellular Control of Radial Glia Proliferation and Scaffolding During Cortical Development and Pathology. Julien Ferent, et al. Front Cell Dev Biol. 2020;8:578341. PMC7596222, F4

Molecular pathways triggered by eCSF-derived factors. The growth factors found in the eCSF are mainly known to trigger the mitogen-activated protein kinases (MAPK) pathway (also known as the RAS-RAF-MEK-ERK pathway). This molecular signaling pathway is involved in the regulation of several essential cellular processes such as proliferation, differentiation, survival and death. BMP receptors (BMPR) activate the phosphorylation of SMAD1/5, which can activate directly transcription of target genes or act via the translocation of YAP into the nucleus. WNT molecules activate the Frizzled receptors and LRP6 co-receptors which will allow Disheveled (DVL) to inhibit the Axin-APC complex. This complex is a major inhibitor of β-catenin. Therefore, upon WNT activation, β-catenin is free to be directed into the nucleus to activate its target genes. Finally SHH binds to its receptor Patched1 (Ptch1), which then releases the 7 transmembrane protein Smoothened (Smo) from its inhibition. Smo activation triggers the cleavage of Gli transcription factors into their active form (GliA). GliA is then enriched in the nucleus to allow transcription of target genes (such as Cyclin D1 or Gli itself).

Automatic matches of the figure's words to Homo sapiens gene names (unchecked): CTNNB1, SMAD5, SMAD1, GAB1, APC, FRS2, LRP6, PTCH1, SMO, SHH, FGF2, EGF, BDNF
